L-serine biosynthesis in Lysinibacillus sphaericus (strain C3-41)

Class: Amino-acid biosynthesis

Sub-pathway: L-serine from 3-phospho-D-glycerate
Step 2 of 3: Phosphoserine aminotransferase, gene serC (Bsph_3670), UniProt B1HSU6, EC 2.6.1.52
  O-phospho-L-serine + 2-oxoglutarate = 3-phosphooxypyruvate + L-glutamate [RHEA:14329]
  4-(phosphooxy)-L-threonine + 2-oxoglutarate = (R)-3-hydroxy-2-oxo-4-phosphooxybutanoate + L-glutamate [RHEA:16573]
  Cofactors: pyridoxal 5'-phosphate
  Location: Cytoplasm
  Evidence for the pathway: by sequence model
